Organism: Homo sapiens

Complexes listed under this subunit:
ITGAM-ITGB2-CD11 complex: ITGB2, [this subunit], ITGAM [CORUM, Compleat; PMID 8871662]

Subunit: CD63